aspartate-semialdehyde dehydrogenase (EC 1.2.1.11): catalytic mechanism

Aspartate-beta-semialdehyde dehydrogenase (ASADH) lies at the first branch point in the biosynthetic pathway that converts L-aspartic acid to lysine, isoleucine, methionine, threonine and metabolic intermediates such as diaminopimelic acid. The reaction catalysed is the reductive dephosphorylation of L-beta-aspartyl phosphate to L-aspartate-beta-semialdehyde, in the presence of NADPH. ASADH occurs in plants, most bacteria and fungi.
Reference protein: Aspartate-semialdehyde dehydrogenase, asd (P0A9Q9) of Escherichia coli (strain K12)
Reaction: L-aspartic acid 4-semialdehyde betaine (CHEBI:537519) + NADP(3-) (CHEBI:58349) + hydrogenphosphate (CHEBI:43474) => 4-phosphonato-L-aspartic acid(2-) (CHEBI:57535) + hydron (CHEBI:15378) + NADPH(4-) (CHEBI:57783)

Mechanism proposal 1 (rating 3 of 3): The mechanism of ASADH is thought to be very similar to that of Glyceraldehyde-3-phosphate dehydrogenase. In the suggested mechanism the cysteine thiolate attacks the substrate carbonyl to form a thioester intermediate. This is followed by the transfer of a hydride to NADP to form NADPH. The oxygen anion of a bound inorganic phosphate attacks the thioester intermediate to expel the cysteine thiolate and to form the phosphorylated product.
Step 1. 
References: Structure of Aspartate-β-semialdehyde Dehydrogenase from Escherichia coli, a Key Enzyme in the Aspartate Family of Amino Acid Biosynthesis (PMID:10369777); Identification of an essential cysteine in the reaction catalyzed by aspartate-β-semialdehyde dehydrogenase from Escherichia coli (PMID:1350921); An integrated study of threonine-pathway enzyme kinetics in Escherichia coli. (PMID:11368768); doi:10.1021/bi015713o; Examination of Key Intermediates in the Catalytic Cycle of Aspartate-β-semialdehyde Dehydrogenase from a Gram-positive Infectious Bacteria (PMID:16895909); Molecular modelling and comparative structural account of aspartyl β-semialdehyde dehydrogenase of Mycobacterium tuberculosis (H37Rv) (PMID:18236087); The role of substrate-binding groups in the mechanism of aspartate-β-semialdehyde dehydrogenase (PMID:15272161); Critical catalytic functional groups in the mechanism of aspartate-β-semialdehyde dehydrogenase (PMID:15388927); The Catalytic Machinery of a Key Enzyme in Amino Acid Biosynthesis (PMID:22332000); Capture of an intermediate in the catalytic cycle of L-aspartate- -semialdehyde dehydrogenase (PMID:14559965)

Catalytic residues:
- His274 (His274 in PDB 1brm chain A, CATH 3.30.360.10): proton shuttle (general acid/base)
- Arg267 (Arg267 in PDB 1brm chain A, CATH 3.30.360.10): steric role
- Cys135 (Cys135 in PDB 1brm chain A, CATH 3.30.360.10): covalent catalysis
- Gln162 (Gln162 in PDB 1brm chain A, CATH 3.30.360.10): electrostatic stabiliser
